Organism: Homo sapiens

Steps:

Step 1: a long-chain fatty acid + ATP + coenzyme A → a long-chain acyl-CoA + AMP + diphosphate
Reaction: ATP + coenzyme A + a long-chain fatty acid => diphosphate + a long-chain acyl-CoA + AMP
Takes place in: cytosol
Catalyst: FATP-2 (SLC27A2) [peroxisomal membrane] | LACS 4 (ACSL4) | LACS 5 (ACSL5) | LACS 6 (ACSL6) | Long-chain-fatty-acid--CoA ligase ACSBG2 | hBG1 (ACSBG1) | LACS 3 (ACSL3) | long-chain-fatty-acid--CoA ligase 1 (ACSL1) (EC 6.2.1.3)
Where:
  a long-chain fatty acid = long-chain fatty acid
  a long-chain acyl-CoA = long-chain fatty acyl-CoA
Evidence (PubMed): 10548543

Members (8): ACSBG1, ACSBG2, ACSL1, ACSL3, ACSL4, ACSL5, ACSL6, SLC27A2

These steps make up the pathway: fatty acid activation
HumanCyc (Pathway Commons 12) PWY-5143